Organism: Rickettsia africae (strain ESF-5)

Member: UDP-3-O-acylglucosamine N-acyltransferase, gene lpxD (RAF_ORF0010), UniProt C3PM38, EC 2.3.1.191
  a UDP-3-O-[(3R)-3-hydroxyacyl]-alpha-D-glucosamine + a (3R)-hydroxyacyl-[ACP] = a UDP-2-N,3-O-bis[(3R)-3-hydroxyacyl]-alpha-D-glucosamine + holo-[ACP] + H(+) [RHEA:53836]
  Evidence for the pathway: by sequence model

Pathway: LPS lipid A biosynthesis (bacterial outer membrane biogenesis) in Rickettsia africae (strain ESF-5).
